Endothelins (part 2 of 2)
Source: NCI Pathway Interaction Database, through Pathway Commons. Organism: Homo sapiens.
These relations were computed from reaction records, so a cited paper may support only one of the underlying steps.

Relations between its molecules:
MAP2K1 changes the state of MAPK1 [PMID 1330321, 1381507, 3287375, 7559390, 7651428, 7898932 and 983 more]; MAPK3 [PMID 1330321, 1381507, 1835084, 3287375, 7535768, 7559390 and 1109 more].
MAP2K2 changes the state of MAPK1 [PMID 1330321, 1381507, 3287375, 7559390, 7651428, 7898932 and 154 more]; MAPK3 [PMID 1330321, 1381507, 1835084, 3287375, 7535768, 7559390 and 1099 more].
Each of PLCB1, PLCB2, PLCB3 changes the state of ARFGAP1 [PMID 1319997, 1708307, 2558572, 3144974, 8125934, 8316840 and 21 more]; CALM1, CALM2, CALM3 [PMID 1319997, 1708307, 2558572, 3144974, 8125934, 8316840 and 23 more]; CHN2 [PMID 1319997, 1708307, 2558572, 3144974, 8125934, 8316840 and 21 more]; HRAS [PMID 1319997, 1379346, 1708307, 2558572, 3144974, 7637786 and 51 more]; KRAS [PMID 1319997, 1708307, 2558572, 3144974, 8125934, 8316840 and 23 more]; NFATC2 [PMID 1319997, 1708307, 2558572, 3144974, 8125934, 8316840 and 21 more]; NRAS [PMID 1319997, 1379346, 1708307, 2558572, 3144974, 8125934 and 31 more]; PRKCA [PMID 1319997, 1333955, 1374290, 1376928, 1599430, 1644792 and 68 more]; PRKCB [PMID 1319997, 1333955, 1374290, 1376928, 1599430, 1644792 and 60 more]; PRKCD [PMID 1319997, 1333955, 1374290, 1376928, 1599430, 1644792 and 69 more]; PRKCE [PMID 1319997, 1333955, 1374290, 1376928, 1599430, 1644792 and 60 more]; PRKCG [PMID 1319997, 1333955, 1374290, 1376928, 1599430, 1644792 and 51 more]; PRKCH [PMID 1319997, 1333955, 1374290, 1376928, 1599430, 1644792 and 48 more]; PRKCQ [PMID 1319997, 1333955, 1374290, 1376928, 1599430, 1644792 and 62 more]; PRRT2 [PMID 1319997, 1708307, 2558572, 3144974, 8125934, 8316840 and 22 more]; RASGRP1 [PMID 1319997, 1333955, 1374290, 1376928, 1599430, 1644792 and 63 more]; RASGRP2 [PMID 1319997, 1333955, 1374290, 1376928, 1599430, 1644792 and 57 more]; RRAS [PMID 1319997, 1708307, 2558572, 3144974, 8125934, 8316840 and 29 more]; TRPC3 [PMID 1319997, 1333955, 1374290, 1376928, 1599430, 1644792 and 58 more].
PLCG1 changes the state of ARFGAP1 [PMID 1319997, 1708307, 2558572, 3144974, 8125934, 8316840 and 23 more]; CALM1, CALM2, CALM3 [PMID 1319997, 1708307, 2558572, 3144974, 8125934, 8316840 and 25 more]; CHN2 [PMID 1319997, 1708307, 2558572, 3144974, 8125934, 8316840 and 23 more]; HRAS [PMID 1319997, 1379346, 1708307, 2558572, 3144974, 7637786 and 53 more]; KRAS [PMID 1319997, 1708307, 2558572, 3144974, 8125934, 8316840 and 25 more]; NFATC2 [PMID 1319997, 1708307, 2558572, 3144974, 8125934, 8316840 and 23 more]; NRAS [PMID 1319997, 1379346, 1708307, 2558572, 3144974, 8125934 and 33 more]; PRKCA [PMID 1319997, 1333955, 1644792, 1708307, 2550068, 2558572 and 62 more]; PRKCB [PMID 1319997, 1333955, 1644792, 1708307, 2550068, 2558572 and 54 more]; PRKCD [PMID 1319997, 1333955, 1644792, 1708307, 2550068, 2558572 and 63 more]; PRKCE [PMID 1319997, 1333955, 1644792, 1708307, 2550068, 2558572 and 54 more]; PRKCG [PMID 1319997, 1333955, 1644792, 1708307, 2550068, 2558572 and 45 more]; PRKCH [PMID 1319997, 1333955, 1644792, 1708307, 2550068, 2558572 and 42 more]; PRKCQ [PMID 1319997, 1333955, 1644792, 1708307, 2550068, 2558572 and 56 more]; PRRT2 [PMID 1319997, 1708307, 2558572, 3144974, 8125934, 8316840 and 24 more]; RASGRP1 [PMID 1319997, 1333955, 1644792, 1708307, 2550068, 2558572 and 57 more]; RASGRP2 [PMID 1319997, 1333955, 1644792, 1708307, 2550068, 2558572 and 51 more]; RRAS [PMID 1319997, 1708307, 2558572, 3144974, 8125934, 8316840 and 31 more]; TRPC3 [PMID 1319997, 1333955, 1644792, 1708307, 2550068, 2558572 and 52 more].
PLCG2 changes the state of ARFGAP1 [PMID 1319997, 1708307, 2558572, 3144974, 8125934, 8316840 and 21 more]; CALM1, CALM2, CALM3 [PMID 1319997, 1708307, 2558572, 3144974, 8125934, 8316840 and 23 more]; CHN2 [PMID 1319997, 1708307, 2558572, 3144974, 8125934, 8316840 and 21 more]; HRAS [PMID 1319997, 1379346, 1708307, 2558572, 3144974, 7637786 and 51 more]; KRAS [PMID 1319997, 1708307, 2558572, 3144974, 8125934, 8316840 and 23 more]; NFATC2 [PMID 1319997, 1708307, 2558572, 3144974, 8125934, 8316840 and 21 more]; NRAS [PMID 1319997, 1379346, 1708307, 2558572, 3144974, 8125934 and 31 more]; PRKCA [PMID 1319997, 1333955, 1334462, 1374290, 1376928, 1599430 and 71 more]; PRKCB [PMID 1319997, 1333955, 1334462, 1374290, 1376928, 1599430 and 63 more]; PRKCD [PMID 1319997, 1333955, 1334462, 1374290, 1376928, 1599430 and 72 more]; PRKCE [PMID 1319997, 1333955, 1334462, 1374290, 1376928, 1599430 and 63 more]; PRKCG [PMID 1319997, 1333955, 1374290, 1376928, 1599430, 1644792 and 51 more]; PRKCH [PMID 1319997, 1333955, 1374290, 1376928, 1599430, 1644792 and 48 more]; PRKCQ [PMID 1319997, 1333955, 1334462, 1374290, 1376928, 1599430 and 65 more]; PRRT2 [PMID 1319997, 1708307, 2558572, 3144974, 8125934, 8316840 and 22 more]; RASGRP1 [PMID 1319997, 1333955, 1334462, 1374290, 1376928, 1599430 and 66 more]; RASGRP2 [PMID 1319997, 1333955, 1334462, 1374290, 1376928, 1599430 and 60 more]; RRAS [PMID 1319997, 1708307, 2558572, 3144974, 8125934, 8316840 and 29 more]; TRPC3 [PMID 1319997, 1333955, 1334462, 1374290, 1376928, 1599430 and 61 more].
PRKCA changes the state of CRK, PTK2B, SRC [PMID 12719447]; HRAS [PMID 8596637, 10499523, 12606754, 17569879]; MAPK1, MAPK3 [PMID 1330321, 7898932, 7992057, 8223433, 8226933, 8248196 and 70 more].
Each of PRKCB, PRKCG, PRKCH changes the state of CRK, PTK2B, SRC [PMID 12719447]; HRAS [PMID 8596637, 10499523, 12606754, 17569879].
PRKCD changes the state of CRK, PTK2B [PMID 12719447]; HRAS [PMID 8596637, 10499523, 12606754, 17569879]; SRC [PMID 2136766, 12719447, 18069897, 24719451].
PRKCE changes the state of ADCY1, ADCY2, ADCY3, ADCY4, ADCY5, ADCY6, ADCY7, ADCY8, ADCY9 [PMID 1319997, 10578131]; CRK, PTK2B, SRC [PMID 12719447]; HRAS [PMID 8596637, 10499523, 12606754, 17569879].
PRKCQ changes the state of CRK, SRC [PMID 12719447]; HRAS [PMID 8596637, 10499523, 12606754, 17569879]; MAPK1, MAPK3 [PMID 1330321, 1381507, 1883394, 7898932, 7992057, 8125934 and 88 more]; PTK2B [PMID 1883394, 8125934, 9846481, 10677043, 11287959, 11972023 and 13 more].
RAC1 changes the state of MAPK8 [PMID 7600581, 7600582, 7652575, 8805275, 8878481, 8910292 and 50 more].
RAF1 changes the state of MAP2K1 [PMID 1330321, 7565670, 7565795, 7706312, 7731720, 7731726 and 200 more]; MAP2K2 [PMID 7565670, 7565795, 7706312, 7731720, 7760801, 7760835 and 78 more]; MAPK1, MAPK3 [PMID 1330321, 3287375, 7898932, 7992057, 8223433, 8226933 and 103 more].
RHOA changes the state of MAPK1, MAPK3 [PMID 1330321, 7898932, 7992057, 8223433, 8226933, 8248196 and 70 more].
SRC changes the state of PRKCA [PMID 1334462, 1708307, 2196173, 8125934, 8316840, 8319594 and 26 more]; PRKCB [PMID 1334462, 1708307, 2196173, 8125934, 8316840, 8319594 and 20 more]; PRKCD [PMID 1334462, 1708307, 2196173, 7499357, 7935392, 8125934 and 103 more]; PRKCE [PMID 1334462, 1708307, 2196173, 7737351, 8125934, 8316840 and 25 more]; PRKCG [PMID 1708307, 8125934, 8316840, 8319594, 8903320, 9115251 and 16 more]; PRKCH [PMID 1708307, 8125934, 8316840, 8319594, 8903320, 9115251 and 14 more]; PRKCQ [PMID 1334462, 1708307, 2196173, 3919143, 8125934, 8316840 and 27 more]; RAC1 [PMID 1374684, 1381348, 1652056, 2466336, 2833705, 7479768 and 323 more].
SYK changes the state of ARFGAP1 [PMID 1319997, 1708307, 2558572, 3144974, 8125934, 8316840 and 21 more]; CALM1, CALM2, CALM3 [PMID 1319997, 1708307, 2558572, 3144974, 8125934, 8316840 and 23 more]; CHN2 [PMID 1319997, 1708307, 2558572, 3144974, 8125934, 8316840 and 21 more]; HRAS [PMID 1319997, 1379346, 1708307, 2558572, 3144974, 7637786 and 51 more]; KRAS [PMID 1319997, 1708307, 2558572, 3144974, 8125934, 8316840 and 27 more]; NFATC2 [PMID 1319997, 1708307, 2558572, 3144974, 8125934, 8316840 and 21 more]; NRAS [PMID 1319997, 1379346, 1708307, 2558572, 3144974, 8125934 and 31 more]; PRKCA [PMID 1319997, 1374290, 1376928, 1599430, 1705565, 1708307 and 48 more]; PRKCB [PMID 1319997, 1374290, 1376928, 1599430, 1705565, 1708307 and 39 more]; PRKCD [PMID 1319997, 1374290, 1376928, 1599430, 1705565, 1708307 and 38 more]; PRKCE [PMID 1319997, 1374290, 1376928, 1599430, 1705565, 1708307 and 38 more]; PRKCG [PMID 1319997, 1374290, 1376928, 1599430, 1705565, 1708307 and 35 more]; PRKCH [PMID 1319997, 1374290, 1376928, 1599430, 1705565, 1708307 and 32 more]; PRKCQ [PMID 1319997, 1374290, 1376928, 1599430, 1705565, 1708307 and 38 more]; PRRT2 [PMID 1319997, 1708307, 2558572, 3144974, 8125934, 8316840 and 22 more]; RASGRP1 [PMID 1319997, 1374290, 1376928, 1599430, 1705565, 1708307 and 40 more]; RASGRP2 [PMID 1319997, 1374290, 1376928, 1599430, 1705565, 1708307 and 34 more]; RRAS [PMID 1319997, 1708307, 2558572, 3144974, 8125934, 8316840 and 29 more]; TRPC3 [PMID 1319997, 1374290, 1376928, 1599430, 1705565, 1708307 and 36 more].
TRPC6 changes the state of MAPK1, MAPK3 [PMID 1330321, 1883394, 7898932, 7992057, 8125934, 8223433 and 84 more]; PLA2G4A [PMID 1309948, 1904318, 2457808, 2844759, 5961668, 6218823 and 55 more].
Each of BCAR1, BTK, PTK2B, SRC controls phosphorylation of MAPK8 [PMID 7600581, 7600582, 7652575, 8805275, 8910292, 9108083 and 18 more].
CDC42 controls phosphorylation of MAPK8 [PMID 7600581, 7600582, 7652575, 8805275, 8878481, 8910292 and 43 more].
CRK controls phosphorylation of MAPK8 [PMID 7600581, 7600582, 7652575, 8805275, 8910292, 9108083 and 22 more].
EDN1 controls phosphorylation of AKT1 [PMID 11809791, 15047866]; JAK2 [PMID 17526654]; MAPK14 [PMID 7592586, 7693711, 7839144, 7914033, 7997261, 8622669 and 17 more]; MAPK8 [PMID 7600581, 7600582, 7652575, 8805275, 8910292, 9108083 and 18 more].
EDNRA controls phosphorylation of AKT1 [PMID 11809791, 15047866]; JAK2 [PMID 17526654]; MAPK8 [PMID 7600581, 7600582, 7652575, 8805275, 8910292, 9108083 and 18 more].
Each of EDNRB, PLCB1, PLCB2, PLCB3 controls phosphorylation of MAPK14 [PMID 7592586, 7693711, 7839144, 7914033, 7997261, 8622669 and 17 more].
Each of GNA11, GNA14, GNA15, GNAQ controls phosphorylation of MAPK14 [PMID 7592586, 7693711, 7839144, 7914033, 7997261, 8622669 and 22 more]; MAPK8 [PMID 7600581, 7600582, 7652575, 8805275, 8910292, 9108083 and 18 more].
Each of GNAI1, GNAI2, GNAI3, GNAO1, GNAZ controls phosphorylation of MAPK14 [PMID 7592586, 7693711, 7839144, 7914033, 7997261, 8622669 and 17 more]; MAPK1, MAPK3 [PMID 1330321, 7898932, 7992057, 8223433, 8226933, 8248196 and 68 more]; MAPK8 [PMID 7600581, 7600582, 7652575, 8805275, 8910292, 9108083 and 18 more].
HRAS controls phosphorylation of RAF1 [PMID 1386920, 1639773, 1708096, 1990291, 1996324, 7760835 and 23 more].
LYN controls phosphorylation of MAPK14 [PMID 7592586, 7693711, 7839144, 7914033, 7997261, 8622669 and 17 more]; MAPK8 [PMID 7600581, 7600582, 7652575, 8805275, 8910292, 9108083 and 18 more].
MAP2K1 controls phosphorylation of MAPK14 [PMID 7592586, 7693711, 7839144, 7914033, 7997261, 8622669 and 21 more]; MAPK1 [PMID 1330321, 1381507, 7559390, 7651428, 7898932, 7992057 and 938 more]; MAPK3 [PMID 1330321, 1381507, 1835084, 7535768, 7559390, 7651428 and 1060 more]; PLA2G4A [PMID 8764613, 12922939].
MAP2K2 controls phosphorylation of MAPK1 [PMID 1330321, 1381507, 7559390, 7651428, 7898932, 7992057 and 110 more]; MAPK3 [PMID 1330321, 1381507, 1835084, 7535768, 7559390, 7651428 and 1059 more]; PLA2G4A [PMID 8764613, 12922939].
PRKCA controls phosphorylation of BCAR1 [PMID 12719447]; MAPK1, MAPK3 [PMID 1330321, 7898932, 7992057, 8223433, 8226933, 8248196 and 68 more].
PRKCB controls phosphorylation of BCAR1 [PMID 12719447]; MAPK1, MAPK3 [PMID 1330321, 7898932, 7992057, 8223433, 8226933, 8248196 and 68 more]; MAPK8 [PMID 7600581, 7600582, 7652575, 8805275, 8910292, 9108083 and 18 more].
Each of PRKCD, PRKCE, PRKCG, PRKCH controls phosphorylation of BCAR1 [PMID 12719447].
PRKCQ controls phosphorylation of BCAR1 [PMID 12719447]; MAPK8 [PMID 7600581, 7600582, 7652575, 8805275, 8910292, 9108083 and 18 more].
PRRT2 controls phosphorylation of MAPK1, MAPK3 [PMID 1330321, 7898932, 7992057, 8223433, 8226933, 8248196 and 68 more].
RAC1 controls phosphorylation of MAPK8 [PMID 7600581, 7600582, 7652575, 8805275, 8878481, 8910292 and 50 more].
RAF1 controls phosphorylation of MAP2K1 [PMID 1330321, 7706312, 7731720, 7731726, 7760835, 7898932 and 163 more]; MAP2K2 [PMID 7706312, 7731720, 7760835, 7898932, 8223433, 8607979 and 39 more]; MAPK1, MAPK3 [PMID 1330321, 7898932, 7992057, 8223433, 8226933, 8248196 and 70 more].
RHOA controls phosphorylation of MAPK1, MAPK3 [PMID 1330321, 7898932, 7992057, 8223433, 8226933, 8248196 and 68 more]; MAPK8 [PMID 7600581, 7600582, 7652575, 8805275, 8910292, 9108083 and 18 more].
Each of EDN1, EDNRA controls expression of COL1A2, COL3A1, MMP1 [PMID 11231316]; CYSLTR1, CYSLTR2 [PMID 17627891].
EDNRB controls expression of COL1A2 [PMID 11231316].
MAPK1 controls expression of FOS [PMID 1460037, 1535827, 7568005, 7889942, 9595433, 10493750 and 1 more].
MAPK3 controls expression of FOS [PMID 1460037, 1535827, 7568005, 7889942, 9595433, 10493750 and 2 more].
MAPK8 controls expression of JUN [PMID 1406636, 1653949, 3136398, 9448004, 12414794, 12719447]; TRPC6 [PMID 17533154].
Each of BCL6, BCR, CD79A, CD79B, EDNRA, EDNRB, GNA11, GNA14, GNA15, GNAQ, INPP5D controls production of 1D-myo-inositol 1,4,5-trisphosphate [PMID 1319997, 2558572, 3144974, 8474027, 15143197, 16452634 and 1 more].
Each of BLNK, BTK, LYN, SYK controls production of 1D-myo-inositol 1,4,5-trisphosphate [PMID 1319997, 1708307, 2558572, 3144974, 8125934, 8316840 and 20 more].
EDN1 controls production of 1D-myo-inositol 1,4,5-trisphosphate [PMID 1319997, 2558572, 3144974, 8474027, 11911850, 15143197 and 3 more].
Each of PLCB1, PLCB2, PLCB3 controls production of 1D-myo-inositol 1,4,5-trisphosphate [PMID 1319997, 1328213, 1708307, 2558572, 3144974, 7683662 and 35 more].
PLCG1 controls production of 1D-myo-inositol 1,4,5-trisphosphate [PMID 1319997, 1708307, 2558572, 3144974, 7486687, 8050374 and 34 more].
PLCG2 controls production of 1D-myo-inositol 1,4,5-trisphosphate [PMID 1319997, 1708307, 2558572, 3144974, 8125934, 8316840 and 28 more].
Each of EDN1, EDNRA controls transport of the chemical Ca ++ [PMID 1905483, 2558572, 11078350].
Found in complexes with one another: EDN1, EDNRB, GNA11, PLCB1.
Found in complexes with one another: EDN1, EDNRA, GNA14, PLCB2 [PMID 7509919].
Found in complexes with one another: EDN1, EDNRA, GNA15, PLCB3.
Found in complexes with one another: EDN1, EDNRA, GNAQ, PLCB1.
Found in complexes with one another: EDN1, EDNRA, GNA12.
Found in complexes with one another: EDN1, EDNRB, GNAI1.
Found in complexes with one another: EDN1, EDNRB, GNAI2.
Found in complexes with one another: EDN1, EDNRB, GNAI3.
Found in complexes with one another: EDN1, EDNRA, GNAL.
Found in complexes with one another: EDN1, EDNRB, GNAO1.
Found in complexes with one another: EDN1, EDNRA, GNAS.
Found in complexes with one another: EDN1, EDNRB, GNAZ.
Found in complexes with one another: EDNRB, GNA14, PLCB2.
Found in complexes with one another: EDNRB, GNA15, PLCB3.
Found in complexes with one another: EDNRB, GNAQ, PLCB2.
Found in complexes with one another: EDN2, EDNRB.
Found in complexes with one another: EDN3, EDNRB.
Found in complexes with one another: EDNRA, GNA11, PLCB2.
Found in complexes with one another: EDN2, EDNRA.
Found in complexes with one another: EDN3, EDNRA.
Found in complexes with one another: GNA14, PLCB1.
Found in complexes with one another: GNA15, PLCB1.
Found in complexes with one another: GNA15, PLCB2.
Found in complexes with one another: GNA11, PLCB3.
Found in complexes with one another: GNA14, PLCB3.
Found in complexes with one another: GNAQ, PLCB3.
Found in complexes with one another: BCAR1, CRK, PTK2B, SRC [PMID 9148935, 11071869, 11113628, 11146654, 15020686, 17038317].